Pathway: L-valine biosynthesis
Organism: Frankia casuarinae (strain DSM 45818 / CECT 9043 / HFP020203 / CcI3)

Class: Amino-acid biosynthesis

Sub-pathway: L-valine from pyruvate
Step 2 of 4: Ketol-acid reductoisomerase (NADP(+)), gene ilvC (Francci3_3638), UniProt Q2J6V2, EC 1.1.1.86
  (2R)-2,3-dihydroxy-3-methylbutanoate + NADP(+) = (2S)-2-acetolactate + NADPH + H(+) [RHEA:22068]
  (2R,3R)-2,3-dihydroxy-3-methylpentanoate + NADP(+) = (S)-2-ethyl-2-hydroxy-3-oxobutanoate + NADPH + H(+) [RHEA:13493]
  Cofactors: Mg(2+)
  Function: Involved in the biosynthesis of branched-chain amino acids (BCAA). Catalyzes an alkyl-migration followed by a ketol-acid reduction of (S)-2-acetolactate (S2AL) to yield (R)-2,3-dihydroxy-isovalerate. In the isomerase reaction, S2AL is rearranged via a Mg-dependent methyl migration to produce 3-hydroxy-3-methyl-2-ketobutyrate (HMKB). In the reductase reaction, this 2-ketoacid undergoes a metal-dependent reduction by NADPH to yield (R)-2,3-dihydroxy-isovalerate.
  Evidence for the pathway: by sequence model
Step 3 of 4: Dihydroxy-acid dehydratase, gene ilvD (Francci3_4515), UniProt Q2J4D1, EC 4.2.1.9
  (2R)-2,3-dihydroxy-3-methylbutanoate => 3-methyl-2-oxobutanoate + H2O [RHEA:24809]
  (2R,3R)-2,3-dihydroxy-3-methylpentanoate => (S)-3-methyl-2-oxopentanoate + H2O [RHEA:27694]
  Cofactors: [2Fe-2S] cluster, Mg(2+)
  Function: Functions in the biosynthesis of branched-chain amino acids. Catalyzes the dehydration of (2R,3R)-2,3-dihydroxy-3-methylpentanoate (2,3-dihydroxy-3-methylvalerate) into 2-oxo-3-methylpentanoate (2-oxo-3-methylvalerate) and of (2R)-2,3-dihydroxy-3-methylbutanoate (2,3-dihydroxyisovalerate) into 2-oxo-3-methylbutanoate (2-oxoisovalerate), the penultimate precursor to L-isoleucine and L-valine, respectively.
  Evidence for the pathway: by sequence model
